Nodakenin
KEGG compound C09279

Properties
Formula: C20H24O9
Exact mass: 408.1420
Mol weight: 408.40

Classification
Phytochemical compounds > Phenylpropanoids > Coumarins > Furanocoumarins

Cross-references
CAS: 495-31-8
PubChem: 11470
ChEBI: 7607
KNApSAcK: C00002486
J-GLOBAL: J10.620H
